Organism: Homo sapiens

Ligands in cell-cell communication lists:
- BMP2 (Bone morphogenetic protein 2): listed by CellChatDB (via LIANA), CellPhoneDB (via LIANA), Cellinker (via LIANA), ICELLNET (via LIANA), LIANA consensus, OmniPath ligrecextra; stimulation; PMID 18436533, 27252362, 26893264
- BMP4 (Bone morphogenetic protein 4): listed by CellChatDB (via LIANA), CellPhoneDB (via LIANA), Cellinker (via LIANA), ICELLNET (via LIANA), LIANA consensus, OmniPath ligrecextra; stimulation; PMID 18436533, 27252362, 26893264
- BMP5 (Bone morphogenetic protein 5): listed by CellChatDB (via LIANA), CellPhoneDB (via LIANA), Cellinker (via LIANA), ICELLNET (via LIANA), LIANA consensus, OmniPath ligrecextra; stimulation; PMID 27252362, 26893264, 27481709
- BMP6 (Bone morphogenetic protein 6): listed by CellChatDB (via LIANA), CellPhoneDB (via LIANA), Cellinker (via LIANA), ICELLNET (via LIANA), LIANA consensus, OmniPath ligrecextra; stimulation; PMID 27252362, 26893264, 27481709, 26047946, 10504300
- BMP7 (Bone morphogenetic protein 7): listed by CellChatDB (via LIANA), CellPhoneDB (via LIANA), Cellinker (via LIANA), ICELLNET (via LIANA), LIANA consensus, OmniPath ligrecextra; stimulation; PMID 7790373, 12667445, 9748228, 27252362, 26893264, 27481709, 26047946
- BMP8A (Bone morphogenetic protein 8A): listed by CellChatDB (via LIANA), CellPhoneDB (via LIANA), Cellinker (via LIANA), ICELLNET (via LIANA), LIANA consensus, OmniPath ligrecextra; stimulation; PMID 26893264, 28465413, 27481709
- GDF5 (Growth/differentiation factor 5): listed by CellChatDB (via LIANA), CellPhoneDB (via LIANA), Cellinker (via LIANA), ICELLNET (via LIANA), LIANA consensus, OmniPath ligrecextra; stimulation; PMID 27252362, 26893264, 27481709, 8702914
- GDF6 (Growth/differentiation factor 6): listed by CellChatDB (via LIANA), CellPhoneDB (via LIANA), Cellinker (via LIANA), ICELLNET (via LIANA), LIANA consensus, OmniPath ligrecextra; stimulation; PMID 27252362, 26893264, 27481709
- GDF7 (Growth/differentiation factor 7): listed by CellChatDB (via LIANA), CellPhoneDB (via LIANA), Cellinker (via LIANA), ICELLNET (via LIANA), LIANA consensus, OmniPath ligrecextra; stimulation; PMID 27252362, 16049014, 26893264, 27481709
- BMP8B (Bone morphogenetic protein 8B): listed by CellChatDB (via LIANA), Cellinker (via LIANA), ICELLNET (via LIANA), LIANA consensus
- BAMBI (BMP and activin membrane-bound inhibitor homolog): listed by OmniPath ligrecextra; inhibition

Receptor: ACVR2A+BMPR1B